Left side:
- an N-(acyl)-sphingosylphosphocholine [sphingomyelin] (inside): CHEBI:64583; formula C9H19N2O6PR2, charge 0; SMILES [1*][C@@H](O)[C@H](COP(=O)([O-])OCC[N+](C)(C)C)NC([2*])=O
- ATP [ATP(4−)]: CHEBI:30616; formula C10H12N5O13P3, charge -4; SMILES Nc1ncnc2c1ncn2[C@@H]1O[C@H](COP(=O)([O-])OP(=O)([O-])OP(=O)([O-])[O-])[C@@H](O)[C@H]1O
- H2O [water]: CHEBI:15377; formula H2O, charge 0; SMILES O
Right side:
- an N-(acyl)-sphingosylphosphocholine [sphingomyelin] (outside): CHEBI:64583; formula C9H19N2O6PR2, charge 0; SMILES [1*][C@@H](O)[C@H](COP(=O)([O-])OCC[N+](C)(C)C)NC([2*])=O
- ADP [ADP(3−)]: CHEBI:456216; formula C10H12N5O10P2, charge -3; SMILES Nc1ncnc2c1ncn2[C@@H]1O[C@H](COP(=O)([O-])OP(=O)([O-])[O-])[C@@H](O)[C@H]1O
- phosphate [hydrogenphosphate]: CHEBI:43474; formula HO4P, charge -2; SMILES O=P([O-])([O-])O
- H(+) [hydron]: CHEBI:15378; formula H, charge 1; SMILES [H+]
Reaction SMILES (left to right): [1*][C@@H](O)[C@H](COP(=O)([O-])OCC[N+](C)(C)C)NC([2*])=O.NC1=NC=NC2=C1N=CN2[C@@H]1O[C@H](COP(=O)([O-])OP(=O)([O-])OP(=O)([O-])[O-])[C@@H](O)[C@H]1O.[H]O[H]>>[1*][C@@H](O)[C@H](COP(=O)([O-])OCC[N+](C)(C)C)NC([2*])=O.NC1=NC=NC2=C1N=CN2[C@@H]1O[C@H](COP(=O)([O-])OP(=O)([O-])[O-])[C@@H](O)[C@H]1O.O=P([O-])([O-])O.[H+]
Status: approved, transport across a membrane, chemically balanced.

Enzymes curated in Swiss-Prot (2 proteins, 2 organisms):
- Homo sapiens (Human): ABCG1, ATP-binding cassette sub-family G member 1 (P45844; physiological direction left-to-right; experimental; PMID:16702602)
- Mus musculus (Mouse): Abcg1, ATP-binding cassette sub-family G member 1 (Q64343; by similarity)

Literature: PMID:16702602

These participants make up RHEA:46468: an N-(acyl)-sphingosylphosphocholine(in) + ATP + H2O = an N-(acyl)-sphingosylphosphocholine(out) + ADP + phosphate + H(+)
General form of 1 reaction(s):
- a sphingomyelin(in) + ATP + H2O = a sphingomyelin(out) + ADP + phosphate + H(+) (RHEA:38903)
